MNXR179965: ATP:D-fructose 6-phosphotransferase

Reaction: beta-D-fructose 6-phosphate + 3 ADP = D-fructose + ATP
Not balanced or not checked.
Compounds:
- beta-D-fructose 6-phosphate (MNXM1107898; chebi:57634), C6H11O9P, charge -2, SMILES O=P([O-])([O-])OC[C@H]1O[C@](O)(CO)[C@@H](O)[C@@H]1O
- ADP (MNXM40333; chebi:456216), C10H12N5O10P2, charge -3, SMILES NC1=NC=NC2=C1N=CN2[C@@H]1O[C@H](COP(=O)([O-])OP(=O)([O-])[O-])[C@@H](O)[C@H]1O
- D-fructose (MNXM1363862; chebi:37721), C6H12O6, charge 0, SMILES OC[C@H]1OC(O)(CO)[C@@H](O)[C@@H]1O
- ATP (MNXM3; chebi:30616), C10H12N5O13P3, charge -4, SMILES NC1=NC=NC2=C1N=CN2[C@@H]1O[C@H](COP(=O)([O-])OP(=O)([O-])OP(=O)([O-])[O-])[C@@H](O)[C@H]1O
EC numbers: 2.7.1.1 (hexokinase); 2.7.1.4 (fructokinase)

The same reaction in each source database:
- ModelSEED rxn31650 (ATP:D-fructose 6-phosphotransferase; R00760_c): ATP + D-Fructose = 3 ADP + D-fructose-6-phosphate
